Organism: Homo sapiens
Source: HPA subcellular, additional location

Members (2):
1. ANGEL2, INTS6L

Category: Mitochondria;Nuclear bodies